Subunit: CTNNB1
Organism: Homo sapiens

Complexes listed under this subunit:
- PAK4, CTNNB1 [PDB; PDB:6wlx]
- NR5A2, CTNNB1 [PDB; PDB:3tx7]
- APC x2, CTNNB1 x2 [PDB; PDB:1th1]
- CTNNB1 x5 [PDB; PDB:3sla, PDB:7zrb]
- APC, CTNNB1, CTNNBIP1 [PDB; PDB:1t08]
- AXIN1, CTNNB1 x2 [PDB; PDB:8ru4, PDB:8ru3]
- BCL9 x2, CTNNB1 x2, TCF7L2 x2 [PDB; PDB:2gl7]
- CTNNB1-GID8 complex: CTNNB1, GID8 [CORUM; PMID 28829046]
- CTNNB1-ESR1 complex: ESR1, CTNNB1 [CORUM; PMID 17852416]
- CTNNB1-DNMT1 complex: DNMT1, CTNNB1 [CORUM; PMID 25753001]
- CTNNB1-GLIS2 complex: CTNNB1, GLIS2 [CORUM; PMID 17289029]
- CTNNB1, MDM2 [PDB; PDB:8eib, PDB:8eic, PDB:8ei9, PDB:8eia]
- RHAMM-beta-catenin complex: HMMR, CTNNB1 [CORUM; PMID 26825774]
- Afadin-beta-catenin complex: CTNNB1, AFDN [CORUM; PMID 26568295]
- TCF4-CTNNB1 complex: TCF4, CTNNB1 [CORUM, Compleat; PMID 15782138]
- DLL1-CTNNB1-CDH2 complex: DLL1, CDH2, CTNNB1 [CORUM; PMID 15908431]
- CTNNB1-TBX5-YAP1 complex: CTNNB1, YAP1, TBX5 [CORUM; PMID 23245941]
- CTNNB1-DDX5-HDGF complex: DDX5, CTNNB1, HDGF [CORUM; PMID 28751441]
- Axin/GSK3 : AXIN1, APC, CTNNB1, CSNK1A1, GSK3A, GSK3B, AXIN2 [SPIKE]
- CTNNA1-CTNNB1 complex: CTNNA1, CTNNB1 [CORUM, Compleat; PMID 14993280]
- DLG5-SORBS3-CTNNB1 complex: SORBS3, CTNNB1, DLG5 [CORUM; PMID 12657639]
- CTNNB1-FERMT2-YBX1 complex: CTNNB1, YBX1, FERMT2 [CORUM; PMID 27713156]
- CTNNAL1-CTNNB1 complex: CTNNB1, CTNNAL1 [CORUM, Compleat; PMID 14993280]
- ICAT-AR-beta-catenin complex: AR, CTNNB1, CTNNBIP1 [CORUM; PMID 21885566]
- JUN-TCF4-CTNNB1 complex: JUN, TCF4, CTNNB1 [CORUM, Compleat; PMID 16007074]
- OVOL2-beta-catenin-TCF4 complex: TCF4, CTNNB1, OVOL2 [CORUM; PMID 26619963]
- CTNNB1-FERMT2-TCF7L2 complex: CTNNB1, FERMT2, TCF7L2 [CORUM; PMID 22699938]
- Lef1-Tle1-Ctnnb1 complex: JUP, CTNNB1, TLE1, LEF1 [Compleat; PMID 15768032]
- APC-AXIN1-CTNNB1 complex: AXIN1, APC, CTNNB1 [CORUM, Compleat; PMID 16188939]
- HT_DM_Cluster490: JUP, CTNNA2, CTNNA1, CTNNB1, CTNNA3 [Compleat; PMID 22036573]
- CTNNB1-EPCAM-FHL2-LEF1 complex: EPCAM, CTNNB1, FHL2, LEF1 [CORUM; PMID 19136966]
- Axin2-Ctnnb1-Apc complex: APC2, JUP, APC, CTNNB1, AXIN2 [Compleat; PMID 9554852]
- PDLIM1-E-cadherin-beta-catenin complex: PDLIM1, CDH1, CTNNB1 [CORUM; PMID 26701804]
- Cell-cell junction complex (CDH1-CTNNB1): CDH1, CTNNB1 [CORUM, Compleat; PMID 16184169]
- SETD7-YAP-AXIN1-beta-catenin complex: AXIN1, CTNNB1, YAP1, SETD7 [CORUM; PMID 27046831]
- SDCBP-CTNNB1-CTNNA1-CDH1 complex: SDCBP, CDH1, CTNNA1, CTNNB1 [Compleat; PMID 11179419]
- Xin-Cdh2-Ctnnb1-Ctnnd1 complex: CTNND1, JUP, CDH2, CTNNB1, XIRP1 [Compleat; PMID 17925400]
- PAR-3-VE-cadherin-beta-catenin complex: CDH5, CTNNB1, PARD3 [CORUM, Compleat; PMID 17057644]
- Amot-cadherin-11-beta-catenin-p120 complex: CTNND1, CTNNB1, CDH11, AMOT [CORUM; PMID 25466890]
- Scrib-APC-beta-catenin complex: SCRIB, APC2, JUP, APC, CTNNB1, LRRC1 [Compleat; PMID 16611247]
- PS1-E-cadherin-catenin complex, brain: CDH1, JUP, CDH2, CTNNB1, PSEN1 [Compleat; PMID 10635315]
- Polycystin-1-E-cadherin-beta-catenin complex: CDH1, CTNNB1, PKD1 [CORUM, Compleat; PMID 14718571]
- TFC4-CTNNB1 complex: CTNNB1 x3, TCF7L2 x3 [CORUM, Compleat, PDB; PMID 17072303; PDB:1jdh, PDB:1jpw]
- AXIN1-APC-CTNNB1-GSK3B complex: AXIN1, APC, CTNNB1, GSK3B [CORUM, Compleat; PMID 10906131, 11157977]
- ZO1-(beta)cadherin-(VE)cadherin-VEGFR2 complex: CDH5, CTNNB1, KDR, TJP1 [CORUM, Compleat; PMID 18662404]
- Kif3-cadherin-catenin complex: KIF3C, KIF3B, CTNND1, JUP, CDH2, CTNNB1, KIFAP3 [Compleat; PMID 15834408]
- PS1-E-cadherin-catenin complex, epithelial: CDH1, JUP, CTNNA2, CTNNA1, CTNNB1, PSEN1 [Compleat; PMID 10635315]
- Axin-PP2A A-PP2A C-GSK3-beta-beta-catenin complex: AXIN1, CTNNB1, GSK3B, PPP2R5A [CORUM, Compleat; PMID 11818547]
- catenin complex: SMAD7, APC2, CDH1, JUP, CDH2, CTNNA1, CTNNB1, NECTIN1 [Compleat; PMID 18593713, 7650039, 9823329]
- beta-catenin-B-cell lymphoma 9 protein  complex: BCL9 x4, CTNNB1 x4 [CORUM, PDB; PMID 25312469; PDB:8y0p, PDB:3sl9]
- Polycystin-1-E-cadherin-beta-catenin-Flotillin-2 complex: CDH1, CTNNB1, PKD1, FLOT2 [CORUM, Compleat; PMID 16038619]
- Par-3-VE-cadherin-alpha-beta-catenin complex: JUP, CTNNA2, CDH5, CTNNA1, CTNNB1, PARD3, PARD3B [Compleat; PMID 17057644]
- beta1-catenin - LEF1 complex: CTNNB1, LEF1 [ComplexPortal; PMID 22111711, 17113388, 11751639, 21075118, 14755292, 11212302]
- Axin-APC-beta-catenin-GSK3B complex: AXIN1, JUP, APC, CTNNB1, GSK3B, CTNNBIP1, AXIN2 [Compleat; PMID 8638126, 16188939, 11017067]
- HT_SC_Cluster59: ATP8B1, ATP8B3, CTNNB1, ATP6V0D1, ATP8B2, TCIRG1, ARMC3, ATP6V0D2, ATP8B4, ATP6V0A1, ATP6V0A4, ATP8A2, ATP8A1, ATP6V0A2 [Compleat]
- Polycystin-1 multiprotein complex (ACTN1, CDH1, SRC, JUP, VCL, CTNNB1, PXN, BCAR1, PKD1, PTK2, TLN1): ACTN1, CDH1, SRC, JUP, VCL, CTNNB1, PXN, BCAR1, PKD1, PTK2, TLN1 [CORUM, Compleat; PMID 11113628]
- WNT-Core: FZD9, WNT10B, WNT7A, DVL1, DVL2, AXIN1, FZD7, LRP5, LRP6, APC2, WNT1, JUN, WNT2, TCF4, TCF3, CREB1, PRKACA, HNF1A, AKT1, RYK, CTNNB1, WNT5A, NOTCH1, CSNK1D, GSK3B, WNT3A, WNT4, SMAD3, FZD5, RPS6KA1, SMAD2, CSNK1A1L, FRZB, FRAT1, DVL3, WNT8A, FZD8, CSNK1G1, FZD3, WNT16, LEF1, FZD4, FZD1, AXIN2 [Compleat]